Caption: Up or down arrows next to a metabolite or a protein show how the concentration or the activity changes in response to FLX, A-769662, or MET. After uptake into MLTC-1 cells MET and FLX accumulate in mitochondria where they inhibit the respiratory chain, lowering cytoplasmic ATP and increasing ADP and AMP. Increase of the AMP/ATP ratio activates AMPK, which in some way inhibits AC activity. Moreover, the decrease in ATP (AC substrate) also slowers cAMP synthesis. Unlike MET and FLX, treatment with A-769662 activates AMPK without inhibiting cellular ATP levels. As a consequence, the effect on the LH-stimulated cAMP pathway is decreased in MLTC-1 cells incubated with FLX, A-769662 or MET, the effect being AMPK-dependent and/or AMPK-independent; dashed black arrows mark are used for hypotheses.
Paper: Inhibition by fluoxetine of LH-stimulated cyclic AMP synthesis in tumor Leydig cells partly involves AMPK activation. Thi Mong Diep Nguyen, et al. PLoS One. 2019;14(6):e0217519. PMC6548379, F11
Pathway figure: Inhibition by fluoxetine of LH-stimulated cyclic AMP synthesis in tumor Leydig cells partly involves AMPK activation
